L-threonine biosynthesis in Escherichia coli (strain K12 / MC4100 / BW2952)

Class: Amino-acid biosynthesis

Sub-pathway: L-threonine from L-aspartate
Step 4 of 5: Homoserine kinase, gene thrB (BWG_0003), UniProt C4ZPT0, EC 2.7.1.39
  L-homoserine + ATP = O-phospho-L-homoserine + ADP + H(+) [RHEA:13985]
  Location: Cytoplasm
  Evidence for the pathway: by sequence model
